Complex: High-throughput cluster 385
Organism: Saccharomyces cerevisiae S288C
Source: YHTP2008, clusters from affinity purification and mass spectrometry

Subunits:
GDH1
GDH3